MNXR156615: EX M01872

Reaction: (Gal)1 (GalNAc)1 (GlcNAc)1 (Ser/Thr)1 [side 1] = (Gal)1 (GalNAc)1 (GlcNAc)1 (Ser/Thr)1 [side 2]
Mass and charge balanced. Transport between compartments.
Compounds:
- (Gal)1 (GalNAc)1 (GlcNAc)1 (Ser/Thr)1 (MNXM1092271; biggM:M01872)

The same reaction in each source database:
- BiGG EX_M01872_e (EX M01872): (Gal)1 (GalNAc)1 (GlcNAc)1 (Ser/Thr)1 [model boundary] = (Gal)1 (GalNAc)1 (GlcNAc)1 (Ser/Thr)1 [extracellular]
- BiGG HMR_7182 (HMR 7182): (Gal)1 (GalNAc)1 (GlcNAc)1 (Ser/Thr)1 [extracellular] = (Gal)1 (GalNAc)1 (GlcNAc)1 (Ser/Thr)1 [Golgi]
